CAMP signaling pathway and its relationships with B2-AR, GPCR, and potassium channels
Targeting cell signaling in allergic asthma. Seyyed Shamsadin Athari. Signal Transduct Target Ther. 2019;4:45. PMC6799822, F3

The cAMP signaling pathway and its relationships with β2-AR, GPCR, and potassium channels. cAMP is a negative regulator of T-cell activation. Along with PDE4 inhibitors, cAMP can suppress cytokine production

Automatic matches of the figure's words to Homo sapiens gene names (unchecked): JUND, FOSL1, ADRB2, NMUR1, NFAT5, NFATC1, CD28, FOS, FOSB, FOSL2, JUN, JUNB, NFKB1, PDE4C, PDE4A, PDE4B, PDE4D, PRKAR1A, PRKACA, PRKACB, PRKACG, PRKAR1B, NFATC4, NFATC2, NFATC3, PRKAR2A, PRKAR2B
